Isca1 (MGI:MGI:1916296)
GO-CAM causal activity model. Organism: Mus musculus.

Other statements:
- Isca1 (located in mitochondrion) [PMID 18614015]